MNXR120477: reaction in the MetaNetX namespace

Reaction: S-adenosyl-L-homocysteine (MNXM1102167) + N(omega),N(omega)-dimethyl-L-arginine residue (MNXM158236) + 2 H(+) (MNXM1) = S-adenosyl-L-methionine (MNXM1363767) + N(omega)-methyl-L-arginine residue (MNXM727827)
Mass and charge balanced.

The same reaction in each source database:
- MetaCyc RXN-16891: S-adenosyl-L-methionine + a [protein]-Nomega-methyl-L-arginine = S-adenosyl-L-homocysteine + a [protein]-Nomega,Nomega-dimethyl-L-arginine + H+
